RHEA:75663: 12-hydroperoxy-(10E,14Z)-eicosadienoate = 10,11-epoxy-12-hydroxy-(14Z)-eicosenoate

Left side:
- 12-hydroperoxy-(10E,14Z)-eicosadienoate [12-HPEDE(1−)]: CHEBI:194414; formula C20H35O4, charge -1; SMILES CCCCC/C=C\CC(/C=C/CCCCCCCCC(=O)[O-])OO
Right side:
- 10,11-epoxy-12-hydroxy-(14Z)-eicosenoate [10(11)-epoxy-12-hydroxy-(14Z)-icosenoate(1−)]: CHEBI:194408; formula C20H35O4, charge -1; SMILES CCCCC/C=C\CC(O)C1OC1CCCCCCCCC(=O)[O-]
Reaction SMILES (left to right): CCCCC/C=C\CC(/C=C/CCCCCCCCC(=O)[O-])OO>>CCCCC/C=C\CC(O)C1OC1CCCCCCCCC(=O)[O-]
Status: approved, chemically balanced.

Enzymes curated in Swiss-Prot (1 proteins, 1 organisms):
- Pyricularia oryzae (strain 70-15 / ATCC MYA-4617 / FGSC 8958) (Rice blast fungus) (Magnaporthe oryzae): MGG_10859, Bifunctional dioxygenase (DOX)-epoxy alcohol synthase (EAS) (G4N2X9; physiological direction left-to-right; experimental; PMID:25121983)

Literature: PMID:25121983
